ModelSEED biochemistry: compounds

normetanephrine (cpd44010): formula C9H14NO3, charge 1, mass 184.214; SMILES COc1cc(C(O)C[NH3+])ccc1O; InChIKey YNYAYWLBAHXHLL-UHFFFAOYSA-O; synonyms (+/-)-alpha-(aminomethyl)-4-hydroxy-3-methoxy-Benzenemethanol; (+/-)-normetanephrine; 3-O-methyl-noradrenaline; 3-methoxy-noradrenaline; 4-(2-amino-1-hydroxyethyl)-2-methoxyphenol; DL-N-normetanephrine; DL-normetanephrine; N111; MetaCyc CPD-25861
a 7-deazapurine base (cpd44011): MetaCyc 7-Deazapurine-Bases
a nucleobase within a nucleic acid (cpd44013): MetaCyc Nucleobases-in-Nucleic-Acids
a very-long-chain (2R)-2-hydroxy fatty acid (cpd44014): formula C23H44O3R, charge -1; SMILES *CCCCCCCCCCCCCCCCCCCCC[C@@H](O)C(=O)[O-]; MetaCyc VLC-2R-Hydroxy-Fatty-Acids; reaction: H2O + a very-long-chain (2'R)-2'-hydroxy-phytoceramide <=> a very-long-chain (2R)-2-hydroxy fatty acid + a phytosphingosine (rxn59062)
8-HpODE (cpd44015): formula C18H31O4, charge -1, mass 311.44; SMILES CCCCC/C=C\C/C=C\C(CCCCCCC(=O)[O-])OO; InChIKey RGJSGXNKRWWCOQ-BKIWZHBDSA-M; synonyms (+/-)8-HpODE; (9Z,12Z)-8-hydroperoxy-9,12-octadecadienoate; (9Z,12Z)-8-hydroperoxyoctadeca-9,12-dienoate; MetaCyc 8-HPODE
10-HpODE (cpd44016): formula C18H31O4, charge -1, mass 311.44; SMILES CCCCC/C=C\CC(/C=C/CCCCCCC(=O)[O-])OO; InChIKey YONQBPOWOZLKHS-UEAALKJISA-M; synonyms (+/-)10-HpODE; (8E,12Z)-10-hydroperoxyoctadeca-8,12-dienoate; MetaCyc 10-HPODE
11-HpODE (cpd44017): formula C18H31O4, charge -1, mass 311.44; SMILES CCCCC/C=C\C(/C=C\CCCCCCCC(=O)[O-])OO; InChIKey PLWDMWAXENHPLY-GFCQZRJLSA-M; synonyms (+/-)11-HpODE; (9Z,112Z)-11-hydroperoxyoctadeca-9,12-dienoate; (9Z,12Z)-11-hydroperoxyoctadeca-9,12-dienoate; 11-hydroperoxylinoleate; 11-hydroperoxylinoleic acid; MetaCyc 11-HPODE
a tetradecenoate(n-C14:1) (cpd44018): formula C14H25O2, charge -1, mass 225.35; SMILES C=CCCCCCCCCCCCC(=O)[O-]; InChIKey DIGWSCGMTNOSDZ-UHFFFAOYSA-M; synonyms tetradecenoic acid(n-C14:1); MetaCyc CPD0-2208
a farnesoate (cpd44019): formula C15H21O2, charge 0, mass 232.322; SMILES CC(=C=CCC(C)=CC([O])=O)CCC=C(C)C; InChIKey GYTMNVUJVCSYAT-UHFFFAOYSA-N; synonyms a 3,7,11-trimethyl-2,6,10-dodecatrienoic acid; a farnesenic acid; a farnesic acid; a farnesoic acid; a farnesylic acid; MetaCyc Farnesoates
4-nitrobenzoyl-[spectinabilin polyketide synthase] (cpd44020): formula C21H29N4O11PR2S, charge 0; SMILES *[NH2+][C@@H](COP(=O)([O-])OCC(C)(C)[C@@H](O)C(=O)NCCC(=O)NCCSC(=O)c1ccc([N+](=O)[O-])cc1)C(*)=O; MetaCyc CPD-21834
a beta amino acid (cpd44021): formula C3H6NO2R, charge 0; SMILES *C([NH3+])CC(=O)[O-]; MetaCyc Beta-amino-acids
a nitroaromatic compound (cpd44022): MetaCyc Nitroaromatic-Compounds
an aryl alcohol (cpd44023): formula CHOR3, charge 0; SMILES *C(*)(*)O; synonyms an aromatic alcohol; MetaCyc Aryl-Alcohols
alpha-(2-methoxyphenoxy)-beta-hydroxypropiovanillone (cpd44024): formula C17H18O6, charge 0, mass 318.326; SMILES COc1cc(C(=O)C(CO)Oc2ccccc2OC)ccc1O; InChIKey BUJCVBRLTBAYCW-UHFFFAOYSA-N; synonyms MPHPV; MetaCyc MPHPV
a chloroaromatic compound (cpd44025): MetaCyc Chloroaromatic-Compounds
a phenylalkanoyl-CoA (cpd44026): formula C29H38N7O17P3RS, charge -4; SMILES CC(C)(COP(=O)([O-])OP(=O)([O-])OC[C@H]1O[C@@H](n2cnc3c(N)ncnc32)[C@H](O)[C@@H]1OP(=O)([O-])[O-])[C@@H](O)C(=O)NCCC(=O)NCCSC(=O)*Cc1ccccc1; MetaCyc Phenylalkanoyl-CoAs; reaction: ATP + CoA + a phenylalkanoate <=> PPi + AMP + H+ + a phenylalkanoyl-CoA (rxn59596)
an aryl glucoside (cpd44027): MetaCyc Aryl-Glucosides
an oxygen heterocycle (cpd44028): MetaCyc OXYGEN-HETEROCYCLES
an aromatic nitrile (cpd44029): formula C2H2NR, charge 0; SMILES *CC#N; MetaCyc Aromatic-Nitriles
an indole (cpd44030): MetaCyc Indoles
an organic aromatic compound (cpd44031): MetaCyc Organic-aromatic-compounds
12-HpETE (cpd44032): formula C20H31O4, charge -1, mass 335.462; SMILES CCCCC/C=C\CC(/C=C/C=C\C/C=C\CCCC(=O)[O-])OO; InChIKey ZIOZYRSDNLNNNJ-VXBMJZGYSA-M; synonyms (+/-)12-HpETE; (5Z,8Z,10E,14Z)-12-hydroperoxyicosa-5,8,10,14-tetraenoate; MetaCyc 12-HPETE
an aromatic polymer (cpd44033): MetaCyc Aromatic-Polymers
an iodoaromatic compound (cpd44034): MetaCyc Iodoaromtic-Compounds
a fluoroaromatic compound (cpd44035): MetaCyc Fluoroaromatic-Compounds
s-triazine (cpd44036): formula C3H3N3, charge 0, mass 81.077; SMILES c1ncncn1; InChIKey JIHQDMXYYFUGFV-UHFFFAOYSA-N; MetaCyc s-Triazines
a bromoaromatic compound (cpd44037): MetaCyc Bromoaromtic-Compounds
a thiophene (cpd44038): MetaCyc Thiophenes
4-nitrobenzoyl-[aureothin polyketide synthase] (cpd44039): formula C21H29N4O11PR2S, charge 0; SMILES *[NH2+][C@@H](COP(=O)([O-])OCC(C)(C)[C@@H](O)C(=O)NCCC(=O)NCCSC(=O)c1ccc([N+](=O)[O-])cc1)C(*)=O; MetaCyc CPD-21798
a bile acid (cpd44040): MetaCyc Bile-acids
cholanate (cpd44041): formula C24H39O2, charge -1, mass 359.571; SMILES C[C@H](CCC(=O)[O-])[C@H]1CC[C@H]2[C@@H]3CCC4CCCC[C@]4(C)[C@H]3CC[C@]12C; InChIKey RPKLZQLYODPWTM-KBMWBBLPSA-M; synonyms cholan-24-oate; cholan-24-oic acid; cholanic acid; MetaCyc CPD-23240
an aromatic (R)-hydroxynitrile (cpd44042): formula C2H2NOR, charge 0; SMILES *[C@@H](O)C#N; MetaCyc Aromatic-R-hydroxynitriles
a C29 brassinosteroid (cpd44043): MetaCyc C29-Brassinosteroids
a protopanaxadiol-type ginsenoside (cpd44048): formula C30H50O3R2, charge 0; SMILES *O[C@H]1CC[C@]2(C)[C@H]3C[C@@H](O)[C@@H]4[C@@H](C(C)(CCC=C(C)C)O*)CC[C@@]4(C)[C@]3(C)CC[C@H]2C1(C)C; MetaCyc Protopanaxadiol-type-ginsenosides
a protopanaxatriol-type ginsenoside (cpd44049): formula C30H50O4R2, charge 0; SMILES *O[C@H]1C[C@]2(C)[C@H](C[C@@H](O)[C@@H]3[C@@H](C(C)(CCC=C(C)C)O*)CC[C@]32C)[C@@]2(C)CC[C@H](O)C(C)(C)[C@H]12; MetaCyc Protopanaxatriol-type-ginsenosides
an oleanonic-acid-type saponin ginsenoside (cpd44050): MetaCyc Oleanonic-acid-type-ginsenosides
a short-chain oxoacyl-CoA (cpd44051): MetaCyc Short-Chain-oxoacyl-CoAs
a medium-chain oxoacyl-CoA (cpd44052): MetaCyc Medium-Chain-oxoacyl-CoAs
a nitrile oxide (cpd44053): formula CHNOR, charge 1; SMILES *C#[N+]O; MetaCyc CPD-15583
a cyanocobamide (cpd44054): MetaCyc Cyanocobamides
a [phospholipid]-8-(2-hexylcyclopropyl)octanoate (cpd44055): formula C17H31OR, charge 0; SMILES *C(=O)CCCCCCCC1CC1CCCCCC; MetaCyc Lipid-8-2-hexylcyclopropyloctanoate; reaction: S-Adenosyl-L-methionine + Palmitoleoyl-lipid <=> S-Adenosyl-homocysteine + H+ + a [phospholipid]-8-(2-hexylcyclopropyl)octanoate (rxn60632)
lysophosphatidylcholine-18:2 (cpd44056): synonyms lysoPC-18:2; lysoPC18:2; MetaCyc Lysophosphatidylcholines-18-2
3-hydroxytetracosanoyl-CoA (cpd44057): formula C45H78N7O18P3S, charge -4, mass 1130.129; SMILES CCCCCCCCCCCCCCCCCCCCCC(O)CC(=O)SCCNC(=O)CCNC(=O)[C@H](O)C(C)(C)COP(=O)([O-])OP(=O)([O-])OC[C@H]1O[C@@H](n2cnc3c(N)ncnc32)[C@H](O)[C@@H]1OP(=O)([O-])[O-]; InChIKey QIBKBVRVOFIKLN-SBPVGHMXSA-J; MetaCyc CPD-16348
a medium-chain (3R)-3-hydroxyacyl-CoA (cpd44061): MetaCyc Medium-Chain-3-Hydroxyacyl-CoAs
a short-chain (3R)-3-hydroxyacyl-CoA (cpd44062): MetaCyc Short-Chain-3R-Hydroxyacyl-CoAs
a medium-chain 2-methyl-branched fatty acid (cpd44063): formula C7H12O2R, charge -1; SMILES *CCCCC(C)C(=O)[O-]; MetaCyc Medium-Chain-2-Methyl-Fatty-Acids; reaction: ATP + CoA + a medium-chain 2-methyl-branched fatty acid <=> PPi + AMP + a medium-chain 2-methyl fatty acyl-CoA (rxn60600)
a tetramethylated mycocerosate (cpd44064): formula C25H48O2R, charge -1; SMILES *CCCCCCCCCCCCC[C@@H](C)C[C@@H](C)C[C@@H](C)C[C@@H](C)C(=O)[O-]; synonyms a tetramethylated mycocerosic acid; MetaCyc Tetramethylated-Mycocerosic-Acids
a trimethylated mycocerosate (cpd44065): formula C24H46O2R, charge -1; SMILES *CCCCCCCCCCCCCCC[C@@H](C)C[C@@H](C)C[C@@H](C)C(=O)[O-]; synonyms a trimethylated mycocerosic acid; MetaCyc Trimethylated-Mycocerosic-Acids
a mycocerosyl-adenylate (cpd44066): formula C34H57N5O8PR2, charge -1; SMILES *CCCCCCCCCCCCC[C@@H](*)C[C@@H](C)C[C@@H](C)C[C@@H](C)C(=O)OP(=O)([O-])OC[C@H]1O[C@@H](n2cnc3c(N)ncnc32)[C@H](O)[C@@H]1O; MetaCyc Mycocerosyl-adenylate
an insertion sequence (cpd44067): MetaCyc Insertion-Sequences
a pentacyclic triterpenoid (cpd44068): MetaCyc Pentacyclic-triterpenoids
a stigmasteryl ester (cpd44069): formula C30H47O2R, charge 0; SMILES *C(=O)O[C@H]1CC[C@@]2(C)C(=CCC3C4CCC([C@H](C)/C=C/[C@@H](CC)C(C)C)[C@@]4(C)CCC32)C1; MetaCyc CPDQT-509
a soyasapogenol (cpd44070): formula C30H48O2R2, charge 0; SMILES *[C@@H]1[C@H](*)C(C)(C)CC2C3=CCC4[C@@]5(C)CC[C@H](O)[C@](C)(CO)C5CC[C@@]4(C)[C@]3(C)CC[C@]21C; MetaCyc Soyasapogenols
a hopanoid (cpd44072): MetaCyc Hopanoids
a monoterpenoid (cpd44074): synonyms a monoterpene; MetaCyc Monoterpenes
a diterpenoid (cpd44075): synonyms a diterpene; MetaCyc Diterpenes
a terpene nucleoside (cpd44076): MetaCyc a-terpene-nucleoside
a terpenoid derivative (cpd44077): MetaCyc Terpenoid-Derivatives
a sesquiterpenoid (cpd44078): synonyms a sesquiterpene; MetaCyc Sesquiterpenes
a hemiterpene (cpd44079): MetaCyc Hemiterpenes
a sesquarterpenoid (cpd44080): synonyms a C35 terpenoid; a sesquarterpene; MetaCyc C35-Terpenes
a tetraterpenoid (cpd44081): synonyms a tetraterpene; MetaCyc Tetraterpenes
a sesterterpenoid (cpd44082): synonyms a sesterterpene; MetaCyc Sesterterpenes
a homoterpenoid (cpd44083): synonyms a homoterpene; MetaCyc Homoterpenoids
a meroterpenoid (cpd44084): MetaCyc CPD-17353
a triterpenoid (cpd44085): synonyms a triterpene; MetaCyc Triterpenes
a terpene glycoside (cpd44086): MetaCyc Terpene-Glycosides
a prenol (cpd44087): synonyms an isoprenoid alcohol; MetaCyc Prenols
a terpene (cpd44088): synonyms terpenes; MetaCyc Terpenes
a thermozeaxanthin (cpd44089): formula C53H78O8R, charge 0; SMILES CC1=C(/C=C/C(C)=C/C=C/C(C)=C/C=C/C=C(C)/C=C/C=C(C)/C=C/C2=C(C)C[C@@H](OC3O[C@H](COC(=O)CC*CC(C)C)[C@@H](O)[C@H](O)[C@H]3O)CC2(C)C)C(C)(C)C[C@H](O)C1; synonyms a zeaxanthin glucoside ester; MetaCyc CPD-19670
an isoprenoid derivative (cpd44090): MetaCyc Isoprenoid-Derivatives
a mycolyl-arabinogalactan complex (cpd44092): synonyms a mycolylarabinogalactan; an arabinogalactan-mycolate; MetaCyc Mycolyl-Arabinogalactan
a trehalose mycolate (cpd44093): MetaCyc Trehalose-Mycolates
a mannosyl-mycolate (cpd44094): MetaCyc Mannosyl-mycolates
an iso-fatty acid (cpd44095): formula C4H8O2R, charge 0; SMILES CC(C)*C(=O)O; MetaCyc Iso-fatty-acids
an antiso-fatty acid (cpd44096): formula C5H10O2R, charge 0; SMILES CCC(C)*C(=O)O; MetaCyc Anteiso-fatty-acids
a mycosanoate (cpd44097): synonyms a mycosanoic acid; MetaCyc Mycosanoic-Acids
a sulfolipid (cpd44098): MetaCyc Sulfolipids
a hydroxyphthioceranate (cpd44099): formula C26H47O2R4, charge -1; SMILES *CC[C@@H](*)[C@H](*)[C@@H](*)[C@H](C)C[C@H](C)C[C@H](C)C[C@H](C)C[C@H](C)C[C@H](C)C[C@H](C)C(=O)[O-]; synonyms a hydroxyphthioceranic acid; MetaCyc Hydroxyphthioceranic-Acids
a glycolipid (cpd44100): MetaCyc Glycolipids
an isoprenoid (cpd44101): MetaCyc Polyisoprenoids
a mycolipanolate (cpd44102): synonyms a mycolipanolic acid; MetaCyc Mycolipanolic-Acids
Tetradecose (cpd44103): synonyms S14; MetaCyc Glyco-CT-Superclass-S14
a phthioceranate (cpd44104): formula C26H49O2R2, charge -1; SMILES *CCC[C@H](*)C[C@H](C)C[C@H](C)C[C@H](C)C[C@H](C)C[C@H](C)C[C@H](C)C[C@H](C)C(=O)[O-]; synonyms a phthioceranic acid; MetaCyc Phthioceranic-Acids
an N-acylated amino acid lipid (cpd44105): MetaCyc Acylated-Amino-Acid-Lipids
Undecose (cpd44106): synonyms S11; MetaCyc Glyco-CT-Superclass-S11
a mycocerosate (cpd44107): formula C24H45O2R2, charge -1; SMILES *CCCCCCCCCCCCC[C@@H](*)C[C@@H](C)C[C@@H](C)C[C@@H](C)C(=O)[O-]; synonyms a mycocerosic acid; MetaCyc Mycocerosic-Acids
Nonose (cpd44108): synonyms NON; MetaCyc Glyco-CT-Superclass-NON
a sphingolipid (cpd44109): MetaCyc SPHINGOLIPIDS
an ether lipid (cpd44110): MetaCyc Ether-Lipids
Decose (cpd44111): synonyms DEC; MetaCyc Glyco-CT-Superclass-DEC
a bacterial endotoxin (cpd44112): synonyms bacterial endotoxin; MetaCyc Bacterial-Endotoxins
Triose (cpd44113): formula C3H6O3, mass 90.079; synonyms TRI; MetaCyc Glyco-CT-Superclass-TRI
Pentadecose (cpd44114): synonyms S15; MetaCyc Glyco-CT-Superclass-S15
suberin (cpd44115): MetaCyc Suberins
Dodecose (cpd44116): synonyms S12; MetaCyc Glyco-CT-Superclass-S12